Gamma-glutamyl cycle

Organism: Oryza sativa
Source: Plant Reactome R-OSA-1119342

Part of: Cofactor biosyntheses

gamma-glutamyl cycle
Developed by Gramene.org

Steps in order, forming a cycle whose starting point here is arbitrary:

1. a 5-L-glutamyl-L-amino acid+Cys-Gly->a standard alpha amino acid+glutathione
Glutathione is converted into Cys-Gly and 5-L-glutamyl-L-amino acid by enzymatic activity of an unknown gene product.
Equation: GSH + L-alpha-amino acid → a 5-L-glutamyl-L-amino acid + CysGly
Location: cytosol
Where:
  GSH = glutathionate(1-)
  CysGly = L-cysteinylglycine zwitterion
Next: step 2, step 6

2. gamma-glutamylcyclotransferase
5-glutamyl-L-amino acid is converted into 5-oxoproline by enzymatic activity of an unknwon gene product.
Equation: a 5-L-glutamyl-L-amino acid → L-alpha-amino acid + OPRO
Location: cytosol
Where:
  OPRO = 5-oxo-L-prolinate
Next: step 3

3. 5-oxoprolinase (ATP-hydrolysing)
5-oxoproline is converted into L-glutamate by catalytic activity of Putative 5-oxoprolinase.
Equation: OPRO + H2O + ATP → L-Glu + Pi + ADP
Location: cytosol
Enzyme or catalyst: Putative 5-oxoprolinase (LOC_Os01g73514) (Os01g0966000), 5-oxoprolinase (ATP-hydrolyzing) activity (EC 3.5.2.9)
Where:
  L-Glu = L-glutamate(1-)
Next: step 4

4. Glutamate--cysteine ligase
L-glutamate and L-cysteine are combined by enzymatic activity of glutamate--cysteine ligase to create L-gamma-glutamylcysteine.
Equation: L-Cys + L-Glu + ATP → gGluCys + Pi + ADP
Location: cytosol
Enzyme or catalyst: Glutamate--cysteine ligase., glutamate-cysteine ligase activity (EC 6.3.2.2)
Where:
  L-Cys = L-cysteine zwitterion
  gGluCys = L-gamma-glutamyl-L-cysteinate(1-)
  Glutamate--cysteine ligase. = any of glutamate--cysteine ligase (LOC_OS05G03820.1) (GSH1-1), glutamate--cysteine ligase (LOC_OS07G27790.1) (GSH1-2)
Next: step 5

5. glutathione synthetase
L-gamma-glutamylcysteine is converted into glutathione by enzymatic activity of glutathione synthetase.
Equation: gGluCys + ATP + Gly → GSH + Pi + ADP
Location: cytosol
Enzyme or catalyst: Glutathione synthase., glutathione synthase activity (EC 6.3.2.3)
Where:
  Gly = glycine zwitterion
  Glutathione synthase. = any of glutathione synthetase (LOC_OS12G34380.1), glutathione synthetase (LOC_OS11G42350.1) (Os11g0642800), glutathione synthetase (LOC_OS12G16200.1)
Next: step 1

6. Cys-Gly+H2O->L-cysteine+glycine
a 5-L-glutamyl-L-amino acid is converted into 5-oxoproline by enzymatic activity of aminopeptidase.
Equation: CysGly + H2O → L-Cys + Gly
Location: cytosol
Enzyme or catalyst: aminopeptidase (LOC_OS08G44860.1), aminopeptidase activity (EC 3.4.11.-)

Genes (7): GSH1-1, GSH1-2, LOC_OS08G44860.1, LOC_OS12G16200, LOC_OS12G34380, Os01g0966000, Os11g0642800